EC 3.6.1.75: diacylglycerol diphosphate phosphatase (BRENDA)
MetaCyc pathways: phosphatidate metabolism, as a signaling molecule

Protein in Saccharomyces cerevisiae: studied in [Wu 1996, Oshiro 2000]
Natural substrates and products in Saccharomyces cerevisiae: diacylglycerol diphosphate + H2O -> phosphatidate + phosphate (preferred substrate) [Wu 1996]; DGPP phosphatase plays a role in the regulation of phospholipid metabolism by inositol, as well as regulating the cellular levels of phosphatidylinositol, regulation of DGPP phosphatase by inositol and growth phase, overview [Oshiro 2000]
Substrates and products in Saccharomyces cerevisiae: diacylglycerol diphosphate + H2O -> phosphatidate + phosphate (preferred substrate, the bifunctional DPP1 catalyzes the removal of the beta-phosphate from diacylglycerol diphosphate to form phosphatidate, and it also removes the phosphate from phosphatidate to form diacylglycerol, reaction of EC 3.1.3.4; product: product identification by TLC) [Wu 1996]; DGPP stimulates the activity of pure phosphatidylserine synthase by a mechanism that increases the affinity of the enzyme for its substrate CDP-diacylglycerol [Oshiro 2000]
Activators (+) in Saccharomyces cerevisiae: phosphatidylethanolamine [Wu 1996]; phosphatidylinositol [Wu 1996]; Triton X-100 (addition of Triton X-100 stimulates DGPP phosphatase activity to a maximum at a concentration of 2 mM) [Wu 1996]; inositol induces the enzyme in both exponential and stationary phase cells [Oshiro 2000]
Inhibitors (-) in Saccharomyces cerevisiae: 4-chloromercuriphenylsulfonic acid (41% inhibition at 1 mM) [Wu 1996]; ADP (24% inhibition at a 10fold excess of inhibitor to substrate diacylglycerol diphosphate) [Wu 1996]; Ca2+ [Wu 1996]; diacylglycerol (slight inhibition) [Wu 1996]; diphosphate (48% inhibition at a 10fold excess of inhibitor to substrate diacylglycerol diphosphate) [Wu 1996]; Mg2+ [Wu 1996]; Mn2+ [Wu 1996]; poor inhibition by ATP and AMP, the enzyme is inhibited by divalent cations, but is relatively insensitive to thioreactive agents, no inhibition by phospholipids or phosphatidic acid versus diacylglycerol diphosphate as substrate, no inhibition by EDTA, glycerol 3-phosphate, and inositol 1-phosphate [Wu 1996]; NaF (94% inhibition at 10 mM) [Wu 1996]; NEM (10% inhibition at 5 mM) [Wu 1996]; CDP [Oshiro 2000]; CDP-diacylglycerol (mixed inhibition mechanism) [Oshiro 2000]; no or poor inhibition by phospholipids, overview [Oshiro 2000]
Ki in Saccharomyces cerevisiae: 0.058 mM for Mn2+ (pH 6.5, 30°C) [Wu 1996]; 0.56 mM for Ca2+ (pH 6.5, 30°C) [Wu 1996]; 17 mM for Mg2+ (pH 6.5, 30°C) [Wu 1996]; value for CDP-diacylglacerol is 5 mol% [Oshiro 2000]
IC50 in Saccharomyces cerevisiae: 2.6 mM for CDP [Oshiro 2000]
KM in Saccharomyces cerevisiae: kinetics, the DGPP phosphatase exhibits typical saturation kinetics with respect to DGPP, the Km value for diacylglycerol diphosphate is 3fold greater than its cellular concentration of 0.18 mol% [Wu 1996]
kcat in Saccharomyces cerevisiae: 40.9 s-1 for diacylglycerol diphosphate (pH 6.5, 30°C) [Wu 1996]; 96.67 s-1 for diacylglycerol diphosphate (pH 6.5, 30°C) [Wu 1996]
Specific activity in Saccharomyces cerevisiae: 150 µmol/min/mg (purified enzyme) [Wu 1996]
Localisation in Saccharomyces cerevisiae: membrane (associated) [Wu 1996]
Subunits in Saccharomyces cerevisiae: x * 34000, SDS-PAGE [Wu 1996, Oshiro 2000]
Molecular weight in Saccharomyces cerevisiae: 34000 Da (x * 34000, SDS-PAGE) [Wu 1996, Oshiro 2000]
pH optimum in Saccharomyces cerevisiae: 6-8.5 [Wu 1996]; 5 (assay at) [Oshiro 2000]
Temperature optimum in Saccharomyces cerevisiae: 30 °C (assay at) [Wu 1996, Oshiro 2000]
Cloning in Saccharomyces cerevisiae: expression from a plasmid vector bearing the PDPP1-lacZ reporter gene, expression analysis in presence or absence of inositol [Oshiro 2000]
Purification in Saccharomyces cerevisiae: 33333fold to homogeneity by solubilization from membranes with Triton X-100, followed by anion exchange chromatography, affinity and hydroxylapatite chromatography, and again anion exchange chromatography [Wu 1996]
Names used in Saccharomyces cerevisiae: DGPP phosphatase [Wu 1996, Oshiro 2000]; diacylglycerol pyrophosphate phosphatase [Wu 1996, Oshiro 2000]; DPP1-encoded diacylglycerol pyrophosphate phosphatase [Oshiro 2000]

Protein in Homo sapiens: PLPP4 (Q5VZY2), PLPP5 (Q8NEB5) (PLPP4 (Q5VZY2): DPPL2; isozyme DPPL2; PLPP5 (Q8NEB5): DPPL1; isozyme DPPL1) [Takeuchi 2007]
Substrates and products in Homo sapiens: diacylglycerol diphosphate + H2O -> diacylglycerol phosphate + phosphate (preferred substrate of isozyme DPPL1) [Takeuchi 2007]; diacylglycerol diphosphate + H2O -> diacylglycerol phosphate + phosphate (preferred substrate of isozyme DPPL2) [Takeuchi 2007]
Metals and ions in Homo sapiens: isozyme DPPL1 is Mg2+-independent [Takeuchi 2007]; isozyme DPPL2 is Mg2+-independent [Takeuchi 2007]
Inhibitors (-) in Homo sapiens: NEM (inhibition of isozyme DPPL1; inhibition of isozyme DPPL2) [Takeuchi 2007]
KM in Homo sapiens: 0.041 mM for diacylglycerol diphosphate (pH 6.5, 37°C, recombinant isozyme DPPL2) [Takeuchi 2007]; 0.104 mM for diacylglycerol diphosphate (pH 6.5, 37°C, recombinant isozyme DPPL1) [Takeuchi 2007]
Source tissue in Homo sapiens: A-549 cell [Takeuchi 2007]; blood vessel (synovium containing, specific expression of isozyme DPPL2) [Takeuchi 2007]; brain (isozyme DPPL2) [Takeuchi 2007]; endothelial cell (isozyme DPPL2) [Takeuchi 2007]; endothelium (specific expression of DPPL2, expression in endothelial cell lines, overview) [Takeuchi 2007]; IM-9 cell [Takeuchi 2007]; JURKAT cell [Takeuchi 2007]; kidney (isozyme DPPL2) [Takeuchi 2007]; MCF-7 cell [Takeuchi 2007]; DPPL1 is ubiquitously expressed in various tissues and cells, overview [Takeuchi 2007]; DPPL2 mRNA is restricted to several tissues, expression in cancer cell lines, overview [Takeuchi 2007]; PC-3 cell [Takeuchi 2007]; plasma cell (specific expression of isozyme DPPL2) [Takeuchi 2007]; T-lymphocyte (specific expression of isozyme DPPL2) [Takeuchi 2007]; testis (isozyme DPPL2) [Takeuchi 2007]; THP-1 cell [Takeuchi 2007]; WiDr cell [Takeuchi 2007]
pH optimum in Homo sapiens: 6.5 (assay at) [Takeuchi 2007]
Temperature optimum in Homo sapiens: 37 °C (assay at) [Takeuchi 2007]
Cloning in Homo sapiens: expression of isozyme DPPL1 in Spodoptera frugiperda Sf9 cells [Takeuchi 2007]; expression of isozyme DPPL2 in Spodoptera frugiperda Sf9 cells [Takeuchi 2007]
Names used in Homo sapiens: DGPP phosphatase [Takeuchi 2007]; diacylglycerol pyrophosphate phosphatase [Takeuchi 2007]; DPPL1 [Takeuchi 2007]; DPPL2 [Takeuchi 2007]; cf. EC 3.1.3.4 [Takeuchi 2007]

Protein in Saccharomyces cerevisiae MATa ade5: studied in [Wu 1996]
Natural substrates and products in Saccharomyces cerevisiae MATa ade5: diacylglycerol diphosphate + H2O -> phosphatidate + phosphate (preferred substrate) [Wu 1996]
Substrates and products in Saccharomyces cerevisiae MATa ade5: diacylglycerol diphosphate + H2O -> phosphatidate + phosphate (preferred substrate, the bifunctional DPP1 catalyzes the removal of the beta-phosphate from diacylglycerol diphosphate to form phosphatidate, and it also removes the phosphate from phosphatidate to form diacylglycerol, reaction of EC 3.1.3.4; product: product identification by TLC) [Wu 1996]

References:
[Takeuchi 2007] Takeuchi, M.; Harigai, M.; Momohara, S.; Ball, E.; Abe, J.; Furuichi, K.; Kamatani, N. Cloning and characterization of DPPL1 and DPPL2, representatives of a novel type of mammalian phosphatidate phosphatase (2007), Gene, 399, 174-180.
[Wu 1996] Wu, W.I.; Liu, Y.; Riedel, B.; Wissing, J.B.; Fischl, A.S.; Carman, G.M. Purification and characterization of diacylglycerol pyrophosphate phosphatase from Saccharomyces cerevisiae (1996), J. Biol. Chem., 271, 1868-1876.
[Oshiro 2000] Oshiro, J.; Rangaswamy, S.; Chen, X.; Han, G.S.; Quinn, J.E.; Carman, G.M. Regulation of the DPP1-encoded diacylglycerol pyrophosphate (DGPP) phosphatase by inositol and growth phase. Inhibition of DGPP phosphatase activity by CDP-diacylglyceron and activation of phosphatidylserine synthase activity by DGPP (2000), J. Biol. Chem., 275, 40887-40896.